# SUA1-UBA2 complex

Organism: Homo sapiens

## Subunits
SUMO-activating enzyme subunit 1 (SAE1, UniProt Q9UBE0). The heterodimer acts as a E1 ligase for SUMO1, SUMO2, SUMO3, and probably SUMO4. It mediates ATP-dependent activation of SUMO proteins followed by formation of a thioester bond between a SUMO protein and a conserved active site cysteine residue on UBA2/SAE2
SUMO-activating enzyme subunit 2 (UBA2, UniProt Q9UBT2), EC 6.3.2.-. The heterodimer acts as a E1 ligase for SUMO1, SUMO2, SUMO3, and probably SUMO4. It mediates ATP-dependent activation of SUMO proteins followed by formation of a thioester bond between a SUMO protein and a conserved active site cysteine residue on UBA2/SAE2